C1a-C1b:*-O1a:C1z-C1z; C1a-C1b:*-O1a:C1z-C1z; C1x-C1y:*-O1a:C1x+C1z-C1x+C1z
KEGG reaction class RC01988 (atom-type changes at the reaction centre, the different atoms and the matched atoms)

Substrate-product pairs:
  Aphidicolin / Aphidicolan-16beta-ol

Reactions:
  Aphidicolan-16beta-ol <=> Aphidicolin (R06316)

Pathways:
  Diterpenoid biosynthesis (rn00904)
  Biosynthesis of secondary metabolites (rn01110)
